Endoplasmic Reticulum Stress-Associated Neuronal Death and Innate Immune Response in Neurological Diseases
Endoplasmic Reticulum Stress-Associated Neuronal Death and Innate Immune Response in Neurological Diseases. Mingming Shi, et al. Front Immunol. 2021;12:794580. PMC8784382, F2

Inflammatory response induced by the unfolded protein response. Upon ER stress, PERK undergoes its dimerization and autophosphorylation to phosphorylate eukaryotic translation initiator 2α (eIF2α) and Janus kinase 1(JAK1), which respectively promote activating transcription factor 4 (ATF4) expression and signal transducer and activator of transcription 3 (STAT3) phosphorylation, thereby leading to inflammatory gene expression. In addition, translation attenuation by PERK-dependent phosphorylation of eIF2α results in decreased translation of both IκB and nuclear factor κB (NF-κB) but elevation of the proportion of NF-κB to IκB, owing to the shorter half-life of IκB, thereby promoting NF-κB-mediated inflammatory response. In response to ER stress, activation of inositol-requiring enzyme 1α (IRE1α) increase the expression of functionally active proteins of XBP1s, leading to inflammatory gene expression. During ER stress, interaction of IRE1α and TRAF2 can promote NF-κB-mediated inflammatory response by triggering IκB kinase (IKK)/κB pathway and nucleotide-binding oligomerization domain 1 and 2 (NOD1/2)/receptor-interacting serine/threonine-protein kinase 2 (RIPK2) pathways. In addition, both IRE1α-mediated IRE1α-dependent decay (RIDD)/retinoic-acid inducible gene 1 (RIG-1) pathway and IRE1α-induced expression of spliced x-box-binding protein 1 (XBP1s) are responsible for activating NF-κB. In addition to the activation of NF-κB, IRE1α-TRAF2 complex can also recruit apoptosis signal-regulating kinase 1 (ASK1) and subsequently activate JNK, thereby resulting in expression of pro-inflammatory genes by stimulating the bZIP transcription factor activator protein 1(AP-1). Upon ER stress, ATF6 is transported to Golgi, where it is cleaved by Site-1 protease (S1P) and Site-2 protease (S2P), releasing its active cytosolic fragment (ATF6f). ATF6f as a transcription factor, directly participate in regulating inflammatory response. Besides, ATF6f can also activate NF-κB by inducing the phosphorylation of the AKT.

Text mining of the figure suggests these Homo sapiens genes: JAK1, STAT3, EIF2A, ATF4, TRAF2, NOD1, NOD2, RIPK2, XBP1, ATF6
Text mining of the figure suggests these Mus musculus genes: Jak1, Stat3, Eif2a, Atf4, Traf2, Nod1, Nod2, Ripk2, Rig1, Xbp1, Atf6
